Reaction: nucleoside 5'-monophosphate(2-) (CHEBI:58043) + water (CHEBI:15377) => hydrogenphosphate (CHEBI:43474) + ribonucleoside (CHEBI:18254)

Catalytic residues:
- Asp176 (Asp176 in PDB 1q91 chain A, CATH 3.40.50.1000): metal ligand
- Asp43 (Asp43 in PDB 1q91 chain A, CATH 3.40.50.1000), main-N: metal ligand
- Asp41 (Asp41 in PDB 1q91 chain A, CATH 3.40.50.1000): covalently attached, metal ligand, nucleofuge, nucleophile
- Asp43 (Asp43 in PDB 1q91 chain A, CATH 3.40.50.1000): increase nucleophilicity, proton acceptor, proton donor

Mechanism proposal 1 (rating 3 of 3): A mechanism is proposed based on crystal structure. Asp41 nucleophilically attacks the phosphate to form a phosphoenzyme intermediate. Asp43 is positioned to firstly serve as an acid, promoting the protonation of the leaving deoxyribose moiety and then serves as a base to activate the water nucleophile which hydrolyse the covalent enzyme-substrate intermediate.
Step 1. Asp41 attacks the phosphate group leading to a phospho-enzyme intermediate being formed. Asp43 donates a proton to the nucleoside leaving group.
Step 2. Asp43 then activates a water molecule which attacks the phosphate, leading to the collapse of the intermediate.
Chemical components: intermediate terminated, overall product formed, bimolecular nucleophilic substitution, overall reactant used, intermediate formation, proton transfer
References: (PMID:12352955); (PMID:22607316)

The enzyme is 5'-nucleotidase (mitochondrial) (EC 3.1.3.5), M-CSA entry 812. Reference protein: NT5M (Q9NPB1) of Homo sapiens (Human).
Mitochondrial 5'-(3') deoxyribonucleotidase (dNT-2) dephosphorylates thymidine and deoxyuridine monophosphates, thus regulates the precursors for mitochondrial DNA synthesis and protects mitochondrial DNA replication from excess dTTP.
